Reaction: ATP + 2-Dehydro-3-deoxy-D-galactonate <-> ADP + 2-Dehydro-3-deoxy-D-galactonate 6-phosphate (SABIO-RK)